L-proline biosynthesis in Marinobacter nauticus (strain ATCC 700491 / DSM 11845 / VT8) (Marinobacter aquaeolei)

Class: Amino-acid biosynthesis

Sub-pathway: L-glutamate 5-semialdehyde from L-glutamate
Step 2 of 2: Gamma-glutamyl phosphate reductase, gene proA (Maqu_2417), UniProt A1U3C3, EC 1.2.1.41
  L-glutamate 5-semialdehyde + phosphate + NADP(+) = L-glutamyl 5-phosphate + NADPH + H(+) [RHEA:19541]
  Location: Cytoplasm
  Evidence for the pathway: by sequence model
